PPP2R5B: pathway-derived functional interactions
Reactome functional interaction network. Organism: Homo sapiens.

- PPP2R5B acts on [catalysis] RAF1.
- PPP2R5B acts on and is inhibited (-) by [catalysis, inhibition] AKT1.
- PPP2R5B is acted on by [catalysis, same complex] CSNK1A1, CSNK1D, CSNK1E, CSNK1G2, CSNK1G3, GSK3B.
- PPP2R5B is acted on by [expression control] JUN.
- PPP2R5B is functionally linked, without direction, to [same complex, shared input] APC, APC2, AXIN1, BTRC, CTNNB1, FBXW11, IER3, MAPK1, MAPK3, TBL1X, TBL1XR1, TBL1Y.
- PPP2R5B is inhibited by (-) [inhibition] AKT2, AKT3, YWHAB, YWHAG, YWHAQ.